Curated chemical-gene interactions, Comparative Toxicogenomics Database
Organism: organism not stated

The compound results in decreased susceptibility to protein:
- EDN1, INS (PMID 23872130)

Interactions in context:
- Resveratrol inhibits the reaction [the compound results in decreased susceptibility to EDN1 protein] (PMID 23872130)
- Resveratrol inhibits the reaction [the compound results in decreased susceptibility to INS protein] (PMID 23872130)

Compound: Dietary Carbohydrates (MeSH D004040)
